Organism: Homo sapiens

Receptors in cell-cell communication lists:
PTGER1 (Prostaglandin E2 receptor EP1 subtype): listed by MetaLinksDB; metabolite binding; score 800; metabolite activation
PTGIR (Prostacyclin receptor): listed by MetaLinksDB; metabolite binding; score 800; metabolite activation

Ligand: Iloprost